# phragmoplastin DRP1
KEGG ortholog K27686
Symbol: DL1
EC: 3.6.5.-

Functional classification
* KEGG Orthology (KO) > Brite Hierarchies > Protein families: genetic information processing > Membrane trafficking
* Membrane trafficking > Endocytosis > Clathrin-mediated endocytosis > Dynamin

Genes in model organisms
* Arabidopsis thaliana (thale cress): DL1C, DL1D, DL1E, DL1B, DL1
* Oryza sativa japonica (Japanese rice): 4333899, 4339566, 4347929, 4349436, 9269791

References
* Fujimoto M et al. Arabidopsis dynamin-related protein DRP2B is co-localized with DRP1A on the leading edge of the forming cell plate. Plant Cell Rep 27:1581-6 (2008) PMID:18612642
* Kang BH et al. Members of the Arabidopsis dynamin-like gene family, ADL1, are essential for plant cytokinesis and polarized cell growth. Plant Cell 15:899-913 (2003) PMID:12671086
